Text mining of the figure suggests these Homo sapiens genes: ERVK-9, ERVK-11, ERVK-19, SEMA6A, MCL1

Caption: SARS-CoV-2 genome replication pathway and life cycle in the host cell (created with www.biorender.com).
Paper: SARS-CoV-2 new variants: Characteristic features and impact on the efficacy of different vaccines. Abbas Khan, et al. Biomed Pharmacother. 2021 Nov;143:112176-112176. PMC8433040, F4
Pathway figure: SARS-CoV-2 new variants: Characteristic features and impact on the efficacy of different vaccines
